Reaction: a [protein]-(L-amino acyl-L-threonine) (MNXM1134674) + ATP (MNXM3) = a [protein]-(S,S)-2-(C-substituted-aminomethyl)-4-acyl-5-methyl-2-oxazoline (MNXM1134682) + H(+) (MNXM1) + ADP (MNXM40333) + phosphate (MNXM9)
Mass and charge balanced.
Compounds:
- a [protein]-(L-amino acyl-L-threonine) (MNXM1134674; metacycM:Protein-L-Amino-Acid-L-Threonine), C6H9N2O3*3, charge 0, SMILES [*]N[C@@H]([*])C(=O)N[C@H](C([*])=O)[C@@H](C)O
- ATP (MNXM3; chebi:30616), C10H12N5O13P3, charge -4, SMILES NC1=NC=NC2=C1N=CN2[C@@H]1O[C@H](COP(=O)([O-])OP(=O)([O-])OP(=O)([O-])[O-])[C@@H](O)[C@H]1O
- a [protein]-(S,S)-2-(C-substituted-aminomethyl)-4-acyl-5-methyl-2-oxazoline (MNXM1134682; metacycM:Protein-Methyloxazoline), C6H7N2O2*3, charge 0, SMILES [*]N[C@@H]([*])C1=N[C@H](C([*])=O)[C@@H](C)O1
- H(+) (MNXM1; mnx:PROTON), H, charge 1, SMILES [H+]
- ADP (MNXM40333; chebi:456216), C10H12N5O10P2, charge -3, SMILES NC1=NC=NC2=C1N=CN2[C@@H]1O[C@H](COP(=O)([O-])OP(=O)([O-])[O-])[C@@H](O)[C@H]1O
- phosphate (MNXM9; chebi:43474), HO4P, charge -2, SMILES [H]OP(=O)([O-])[O-]

The same reaction in each source database:
- MetaCyc: ATP + a [protein]-(L-amino acyl-L-threonine) => ADP + phosphate + a [protein]-(S,S)-2-(C-substituted-aminomethyl)-4-acyl-5-methyl-2-oxazoline + H+

Names: oxazoline synthase
EC numbers: 6.2.2.2 (oxazoline synthase)
Source identifiers: MetaCyc RXN-21186
MetaNetX MNXR192939
